Target: cyclin A1
Class: protein
Family: Cyclins (CCN)
Genes: human CCNA1; mouse Ccna1; rat Ccna1

Ligands:
CID-078 (inhibitor, binding; human)
CIRc-014 (inhibitor, binding; pIC50 7.3; human; PMID 41721763)